Carbohydrate degradation in Buchnera aphidicola subsp. Schizaphis graminum (strain Sg)

Class: Carbohydrate degradation

Member: Ribulose-phosphate 3-epimerase, gene rpe (BUsg_518), UniProt Q8K940, EC 5.1.3.1
  D-ribulose 5-phosphate = D-xylulose 5-phosphate [RHEA:13677]
  Cofactors: a divalent metal cation
  Function: Catalyzes the reversible epimerization of D-ribulose 5-phosphate to D-xylulose 5-phosphate.
  Evidence for the pathway: by sequence model
